Transcription factor: PTH (parathyroid hormone)
Species: Homo sapiens
Database: OmniPath curated transcription factor targets

Targets, with the resources that list them (3):
- EGR1 (early growth response 1): KEGG
- GCM1 (GCM transcription factor 1): KEGG
- ZNF225 (zinc finger protein 225): KEGG
